Glycerol trioleate (cpd23060) in ModelSEED biochemistry

formula C57H104O6, charge 0, mass 884.0; SMILES CCCCCCCC/C=C\CCCCCCCC(=O)OCC(COC(=O)CCCCCCC/C=C\CCCCCCCC)OC(=O)CCCCCCC/C=C\CCCCCCCC; InChIKey PHYFQTYBJUILEZ-IUPFWZBJSA-N

Synonyms: (Z)-9-Octadecenoic acid, 1,2,3-propanetriyl ester; 1,2,3-tri-(9Z-octadecenoyl)-glycerol; Glycerin trioleate; Glycerol triolein; Glycerol, tri(cis-9-octadecenoate); Glyceryl trioleate; Glyceryl-1,2,3-trioleate; Oleic acid triglyceride

MetaCyc CPD-11691; ChEBI 53753

Formed in:
- Oleoyl-CoA + 1,2-diolein <=> CoA + Glycerol trioleate (rxn50778)
- 1,2-di-(9Z-octadecenoyl)-glycerol + 1-(9Z-octadecenoyl)-glycerol <=> Glycerol + Glycerol trioleate (rxn50793)
- 1-(9Z-octadecenoyl)-glycerol + 1,3-di-(9Z-octadecenoyl)-glycerol <=> Glycerol + Glycerol trioleate (rxn50794)
- Oleoyl-CoA + 1,3-di-(9Z-octadecenoyl)-glycerol <=> CoA + Glycerol trioleate (rxn50812)
- Oleoyl-CoA + 2,3-di-(9Z)-octadecenoyl-sn-glycerol <=> CoA + Glycerol trioleate (rxn50813)
- Glycerol trioleate [inside] <=> Glycerol trioleate [outside] (rxn51713)
- 1,2-(9Z-octadecenoyl)-sn-glycero-3-phosphoethanolamine + 1,2-diolein <=> Glycerol trioleate + 1-(9Z-octadecenoyl)-sn-glycero-3-phosphoethanolamine (rxn51876)
- 1,2-(9Z-octadecenoyl)-sn-glycero-3-phosphocholine + 1,2-diolein <=> 1-Oleoylglycerophosphocholine + Glycerol trioleate (rxn51877)
- Oleoyl-CoA + di-(9Z)-octadecenoylglycerol <=> CoA + Glycerol trioleate (rxn52153)
Consumed in:
- 3 H2O + Glycerol trioleate => Glycerol + Oleate (rxn31590)
- 1.466 Glycerol trioleate + 0.373 glycerol tripalmitate + 1.035 Glyceroltrilinolate + 0.157 Glyceroltrilinoleate + 0.034 Glyceroltripalmitoleate + 0.093 Glyceroltristearate <=> lipids (rxn31596)
- H2O + Glycerol trioleate => H+ + Oleate + 1,2-di-(9Z-octadecenoyl)-glycerol (rxn50798)
- H2O + Glycerol trioleate => H+ + Oleate + 1,3-di-(9Z-octadecenoyl)-glycerol (rxn50800)
- H2O + Glycerol trioleate => H+ + Oleate + 2,3-di-(9Z)-octadecenoyl-sn-glycerol (rxn50801)
- H2O + Glycerol trioleate <=> H+ + Oleate + di-(9Z)-octadecenoylglycerol (rxn50836)
- H2O + Glycerol trioleate => H+ + Oleate + 1,2-diolein (rxn51090)
- Retinol + Glycerol trioleate <=> all-trans-retinyl 9Z-octadecenoate + di-(9Z)-octadecenoylglycerol (rxn51102)